Changes in metabolism involving the corticostriatal pathway lead to improved circuit specific changes
The Oxygen Paradox, the French Paradox, and age-related diseases. Joanna M. S. Davies, et al. GeroScience. 2017 Dec;39(5-6):499-550. PMC5745211, F4

Changes in metabolism involving the corticostriatal pathway lead to improved circuit specific changes. The left panel highlights some of the features of the corticostriatal circuit in sedentary animals when synaptic activity is low. Glucose serves as the primary energy substrate in neurons catabolized to pyruvate by glycolysis and shuttled into mitochondria to the TCA cycle and ETC for oxidative phosphorylation. Mitochondria (small checkered ovals) generate ATP via oxidative phosphorylation. Expression of regulatory factors such as HIF is attenuated under normoxia. The right panel highlights changes in the corticostriatal circuit with exercise. Neuronal activation leads to significant metabolic changes at the synapse including reduced glucose and depletion of oxygen. Activation of astrocytes leads to an increase in aerobic glycolysis elevating levels of lactate from glucose substrates. Lactate is transported to neurons via the astrocyte neuron lactate shuttle (ANLS) for conversion to pyruvate providing an alternative substrate source for mitochondria energetics. Astrocytes located near synapses may have a unique function in neuroplasticity in that they can detect increased activity through changes in potassium release, glutamate neurotransmission, increased oxidative stress through ROS, and depletion of oxygen and glucose. It has yet to be established how these mechanisms may or may not differ from those astrocytes metabolically associated with neuron cell bodies for example. Changes in blood flow are both acute due to dilation by nitric oxide and prostaglandins and chronic due to increased expression of factors such as HIF-1α dependent VEGF. Increased blood flow and peripheral effects of exercise elevate blood glucose and lactate levels that can be transported to astrocytes and neurons via transporters including MCTs and GluTs

Text mining of the figure suggests these Homo sapiens genes: GBA3, HIF1A, HIF3A, SLC2A1, EPAS1
